Pathway: glycerol degradation via glycerol kinase pathway
Organism: Xanthomonas euvesicatoria pv. vesicatoria (strain 85-10) (Xanthomonas campestris pv. vesicatoria)

Class: Polyol metabolism

Sub-pathway: sn-glycerol 3-phosphate from glycerol
Step 1 of 1: Glycerol kinase, gene glpK (XCV0372), UniProt Q3BYR0, EC 2.7.1.30
  glycerol + ATP = sn-glycerol 3-phosphate + ADP + H(+) [RHEA:21644]
  Regulation: Inhibited by fructose 1,6-bisphosphate (FBP).
  Evidence for the pathway: by sequence model
